# Cobalamin regulon

Organism: Gloeobacter violaceus PCC 7421
Source: RegPrecise 3
Regulator type: RNA regulatory element
Size: 3 genes in 2 operons
Method: comparative genomics reconstruction; positions are relative to the first gene's start codon

Regulated operons:
- cbiX. Element: CCCGCGCCTTGCAGC... at -122 (score 30.3). Genes: cbiX (gll4193): Sirohydrochlorin cobaltochelatase (EC 4.99.1.3).
- btuB-cbiW. Element: ACAATCGAATGGCTT... at 15 (score 41.9). Genes: btuB (glr1973): Outer membrane vitamin B12 receptor BtuB; cbiW (glr1974): Putative ferredoxin.

Biological process: Cobalamin biosynthesis
Effector: Adenosylcobalamin
Regulator family: RF00174
Regulog: Cobalamin - Cyanobacteria
